Mycoplasma genitalium G37: enzymatic reactions outside pathways, EC 1.1

Source: MgenCyc

Reactions:
- flavin adenine dinucleotide, reduced [c] + hydrogen ion [c] + Dihydroxyacetone phosphate [c] <=> flavin adenine dinucleotide, oxidized [c] + Glycerol 3-phosphate [c] (EC 1.1.99.5; GpsA)
   enzyme: glycerol-3-phosphate dehydrogenase (NAD), encoded by FAD-dependent glycerol-3-phosphate dehydrogenase, putative (MG_039); located in c
